An enzyme

[Reaction]
- 2-methylpropanoyl-CoA = butanoyl-CoA

[Reactions in KEGG]
- 2-Methylpropanoyl-CoA <=> Butanoyl-CoA (R01181)

[Substrates]
- 2-methylpropanoyl-CoA

[Products]
- butanoyl-CoA

The enzyme described above: isobutyryl-CoA mutase
EC 5.4.99.13
Class: Isomerases > Intramolecular transferases > Transferring other groups
Systematic name: 2-methylpropanoyl-CoA CoA-carbonylmutase
Also called: isobutyryl coenzyme A mutase; butyryl-CoA:isobutyryl-CoA mutase; icmA (gene name); icmB (gene name); icmF (gene name)

[Comment]
- This bacterial enzyme utilizes 5'-deoxyadenosylcobalamin as a cofactor. Following substrate binding, the enzyme catalyses the homolytic cleavage of the cobalt-carbon bond of AdoCbl, yielding cob(II)alamin and a 5'-deoxyadenosyl radical, which initiates the the carbon skeleton rearrangement reaction by hydrogen atom abstraction from the substrate. At the end of each catalytic cycle the 5'-deoxyadenosyl radical and cob(II)alamin recombine, regenerating the resting form of the cofactor. The enzyme is prone to inactivation resulting from occassional loss of the 5'-deoxyadenosyl molecule. Inactivated enzymes are repaired by the action of EC 2.5.1.17, cob(I)yrinic acid a,c-diamide adenosyltransferase, and a G-protein chaperone, which restore cob(II)alamin (which is first reduced to cob(I)alamin by an unidentified reductase) to 5'-deoxyadenosylcobalamin and load it back on the mutase. Some mutases are fused with their G-protein chaperone. These enzyme can also catalyse the interconversion of isovaleryl-CoA with pivalyl-CoA.

[Orthologs]
- isobutyryl-CoA mutase (icmF, K11942)
- isobutyryl-CoA mutase large subunit (icmA, K25820)
- isobutyryl-CoA mutase small subunit (icmB, K25821)

[History]
- EC 5.4.99.13 created 1992, revised 2017

[References]
- Brendelberger et al. The enzymic interconversion of isobutyryl and N-butyrylcarba(dethia)-coenzyme-A - a coenzyme-B12-dependent carbon skeleton rearrangement. Angew Chem Int Ed Engl 27:1089-1091 (1988)
- Ratnatilleke A et al. Cloning and sequencing of the coenzyme B(12)-binding domain of isobutyryl-CoA mutase from Streptomyces cinnamonensis, reconstitution of mutase activity, and characterization of the recombinant enzyme produced in Escherichia coli. J Biol Chem 274:31679-85 (1999) PMID:10531377
- Cracan V et al. IcmF is a fusion between the radical B12 enzyme isobutyryl-CoA mutase and its G-protein chaperone. J Biol Chem 285:655-66 (2010) PMID:19864421
- Cracan V and Banerjee R. Novel coenzyme B12-dependent interconversion of isovaleryl-CoA and pivalyl-CoA. J Biol Chem 287:3723-32 (2012) PMID:22167181
- Jost M et al. Structural Basis for Substrate Specificity in Adenosylcobalamin-dependent Isobutyryl-CoA Mutase and Related Acyl-CoA Mutases. J Biol Chem 290:26882-98 (2015) PMID:26318610
- Li Z et al. Cofactor Editing by the G-protein Metallochaperone Domain Regulates the Radical B12 Enzyme IcmF. J Biol Chem 292:3977-3987 (2017) PMID:28130442
